Candidate Homo sapiens genes, from OCR of the figure and alias matching: GRB2, PTEN, ATR, ATM, PKD1, NF1, SET, PPA2, GSK3B, VHL, TSC2, TSC1, RHEB, CTNNB1, APC, MTOR

Caption: Roles of molecules explained in this review in signal transduction. The PI3K-Akt pathway is a major survival pathway activated in cancer. The PTEN tumor suppressor is the major brake of the pathway and a common target for inactivation in somatic cancers. In various human cancers, PTEN is frequently found to be mutated, deleted, or epigenetically silenced. This review highlights the networking of PTEN with other inhibitors of the pathway, relevant to cancer progression. PTEN constitutes the main node of the inhibitory network, and a series of convergences at different levels in the PI3K-Akt pathway, starting from those with growth factor receptors, are described. PTEN exerts enzymatic activity as a phosphatidylinositol-3,4,5-trisphosphate (PIP(3)) phosphatase; thus, opposing the activity of PI3K, the concerted actions to increase the availability of PIP(3) in cancer cells, relying either on other phosphoinositide enzymes or on the intrinsic regulation of PTEN activity by other molecules are discussed. Particularly, the synergy between PTEN and the circle of its direct interacting proteins will be brought forth in an attempt to understand both the activation of the PI3K-Akt pathway and the connections with other parallel oncogenic pathways. PI3K is a major signaling hub downstream of HER2 and other receptor tyrosine kinases. PI3K activates AKT, serum/glucocorticoid regulated kinase, phosphoinositide-dependent kinase 1 (PDK1), mammalian target of rapamycin (mTOR), and several other molecules involved in cell cycle progression and survival. Recent new findings have demonstrated that PTEN also plays a critical role in DNA damage repair and DNA damage response. Phosphorylation of CHK2 is triggered by DNA damage induced by ionizing radiation (IR) or hydroxyurea (HU). Functional ATM protein is required for CHK2 phosphorylation following IR, but not HU treatment.Notes: It has been reported that PTEN dosage is essential for neurofibroma development and malignant transformation. Loss of Pten in combination with overexpression of the K-ras oncogene is an important step in malignant peripheral nerve sheath tumor development. pVHL directly associates with and stabilizes p53 by suppressing Mdm2-mediated ubiquitination and nuclear export of p53. Moreover, upon genotoxic stress, pVHL causes acetylation of p53, which ultimately leads to increased p53 transcriptional activity and p53-mediated cell cycle arrest and apoptosis. Understanding the interplay between the modulators of the PI3K-Akt pathway in cancer will lead to the design of novel therapeutic approaches with increased efficacy in the clinic.Abbreviations: SET, suppressor of variegation, enhancer of zeste, and trithorax; PPA2, protein phosphatase A2; FOXO, forkhead box O; Tsc1, tuberous sclerosis 1; RheB, ras homologue enriched in brain; mTOR, mammalian target of rapamycin.
Paper: Recent Progress in Mouse Models for Tumor Suppressor Genes and its Implications in Human Cancer. Kazushi Inoue, et al. Clin Med Insights Oncol. 2013;7:103-122. PMC3682694, F1
Pathway figure: Roles of molecules explained in this review in signal transduction
